MNXR163963: 12-hydroxyjasmonoyl-L-amino acid 12-hydroxylase

Reaction: 2 a reduced flavin (MNXM728238) + 2 O2 (MNXM735438) + a 12-hydroxyjasmonyl-L-alpha-amino acid (MNXM742188) = 2 an oxidized flavin (MNXM729100) + a 12-hydroxy-12-oxojasmonyl-L-alpha-amino acid (MNXM742202) + 3 H2O (WATER)
Not balanced or not checked.
EC numbers: 1.14.14.49 (12-hydroxyjasmonoyl-L-amino acid 12-hydroxylase)

The same reaction in each source database:
- MetaCyc RXN-18490: a 12-hydroxyjasmonoyl-L-amino acid + 2 a reduced [NADPH-hemoprotein reductase] + 2 dioxygen => a 12-hydroxy-12-oxojasmonoyl-L-amino acid + 2 an oxidized [NADPH-hemoprotein reductase] + 3 H2O + H+
